Curated chemical-gene interactions, Comparative Toxicogenomics Database (part 1 of 3)
Organism: Homo sapiens

The compound affects the expression of mRNA:
- A2M, AAK1, AAMDC, AAMP, AARS1, AARS2, AASDH, AASDHPPT, AASS, AATF, LMTK1, ABCA1, ABCA3, ABCA7, ABCB1, ABCB10, ABCB4, ABCB7, ABCC2, ABCC3, ABCC4, ABCC6, ABCD1, ABCD2, ABCD3, ABCE1, ABCF1, ABCF3, ABCG1, ABHD10, ABHD11, ABHD16A, ABHD17B, ABHD3, ABHD4, ABHD5, ABHD8, ABI1, ABI2, ABL1, ABL2, ABLIM1, ABLIM3, ABR, ABRAXAS1, ABRAXAS2, ABT1, ABTB1, ABTB2, ACAA1, ACACA, ACAD9, ACADM, ACADSB, ACADVL, ACAP1, ACAP3, ACD, ACER2, ACKR3, ACLY, ACOT11, ACOT2, ACOT7, ACOT8, ACOT9, ACOX1, ACOX3, ACP2, ACP3, ACRBP, ACSBG1, ACSF2, ACSL1, ACSL3, ACSL5, ACSL6, ACSS2, ACTB, ACTMAP, ACTN1, ACTN4, ACTR1A, ACTR1B, ACTR3B, ACTR3C, ACTR8, ACVR1, ACVR1C, ACVR2B, ACYP1, ADAM12, ADAM15, ADAM19, ADAM22, ADAM8, ADAM9, ADAMTS1, ADAMTS17, ADAMTS4, ADAMTSL4, ADAP1, ADARB1, ADAT2, ADCY3, ADCY4, ADCY7, ADCY9, ADD2, ADD3, ADGRA3, ADGRB2, ADGRE1, ADGRE2, ADGRE3, ADGRE5, ADGRF3, ADGRG1, ADGRG3, ADGRG5, ADGRL1, ADH5, ADIPOR1, ADK, ADM, ADNP, ADO, ADORA2A, ADORA2B, ADPGK, ADPRHL1, ADPRS, ADRB2, ADRM1, AEBP1, AFAP1, AFAP1L2, AFF3, AFF4, AFG1L, AFG3L2, AGAP1, AGAP2, AGAP3, AGBL2, AGBL3, AGBL5, AGER, AGGF1, AGK (PMID 37042841)
- AGL, AGO4, AGPAT2, AGPAT3, AGPAT5, AGPS, AGTPBP1, AGTRAP, AHDC1, AHI1, AHNAK, AHNAK2, AIDA, AIF1, AIFM1, AIFM2, AIP, AJM1, AK3, AK9, AKAP1, AKAP11, AKAP12, AKAP13, AKAP17A, AKAP19, AKAP5, AKAP7, AKAP8L, AKAP9, AKIP1, AKIRIN1, AKIRIN2, AKNA, AKR1C3, AKR1E2, AKR7A3, AKT1, AKT1S1, AKT2, AKT3, ALAS1, ALDH18A1, ALDH1A1, ALDH1B1, ALDH2, ALDH3A2, ALDH3B1, ALDH5A1, ALDH6A1, ALDH9A1, ALDOA, ALDOC, ALG10, ALG10B, ALG11, ALG12, ALG6, ALG8, ALKBH3, ALKBH4, ALKBH7, ALKBH8, ALMS1, ALOX12, ALOX5, ALOX5AP, ALPK1, ALPL, ALYREF, AMD1, AMDHD2, AMER1, AMIGO1, AMIGO2, AMMECR1, AMMECR1L, AMN1, AMOT, AMOTL1, AMPD2, AMPH, AMY2B, ANAPC1, ANAPC11, ANAPC13, ANAPC15, ANAPC2, ANAPC4, ANAPC5, ANG, ANGEL1, ANGEL2, ANK1, ANK3, ANKAR, ANKEF1, ANKH, ANKHD1-EIF4EBP3, ANKIB1, ANKMY1, ANKMY2, ANKRD10, ANKRD12, ANKRD13A, ANKRD13C, ANKRD13D, ANKRD17, ANKRD26, ANKRD27, ANKRD28, ANKRD33B, ANKRD34A, ANKRD36, ANKRD36B, ANKRD36C, ANKRD37, ANKRD40, ANKRD46, ANKRD52, ANKS1A, ANKS6, ANKZF1, ANO10, ANO6, ANP32A, ANP32E, ANPEP, ANTXR2, ANXA1, ANXA11, ANXA3, ANXA5, ANXA6, ANXA7, ANXA9, AOAH, AOC2, AOC3, AP1AR, AP1G2, AP1M1, AP2A1, AP2A2, AP2B1, AP2M1, AP3M1, AP3S1, AP3S2, AP4B1 (PMID 37042841)
- AP4E1, AP4M1, AP4S1, AP5B1, AP5M1, AP5Z1, APBA2, APBA3, APBB1IP, APBB2, APBB3, APH1A, APH1B, API5, APLF, APLP2, APMAP, APOBEC3A, APOBEC3C, APOBEC3D, APOBEC3F, APOBEC3G, APOBR, APOL1, APOL2, APOL3, APOL6, APOLD1, APOM, APOOL, APP, APPL1, APPL2, AQP10, AQP9, AQR, ARAF, ARAP1, ARAP2, ARAP3, ARCN1, ARF1, ARF3, ARF4, ARF5, ARFGAP1, ARFGAP3, ARFGEF1, ARFGEF2, ARFIP1, ARG1, ARG2, ARHGAP1, ARHGAP11A, ARHGAP12, ARHGAP15, ARHGAP17, ARHGAP18, ARHGAP19, ARHGAP21, ARHGAP24, ARHGAP25, ARHGAP26, ARHGAP27, ARHGAP31, ARHGAP32, ARHGAP33, ARHGAP35, ARHGAP4, ARHGAP45, ARHGAP5, ARHGAP6, ARHGAP9, ARHGDIA, ARHGDIB, ARHGEF1, ARHGEF11, ARHGEF12, ARHGEF17, ARHGEF2, ARHGEF28, ARHGEF3, ARHGEF4, ARHGEF40, ARHGEF5, ARHGEF7, ARHGEF9, ARID1A, ARID1B, ARID2, ARID3A, ARID3B, ARID5A, ARIH2, ARL1, ARL10, ARL11, ARL13B, ARL14EP, ARL15, ARL16, ARL17A, ARL2BP, ARL3, ARL4C, ARL5A, ARL6, ARL6IP4, ARL6IP5, ARL6IP6, ARL8A, ARL8B, ARMC1, ARMC3, ARMC7, ARMCX2, ARMCX3, ARMCX4, ARMH1, BMAL1, ARPC1A, ARPC1B, ARPC2, ARPC3, ARPC4, ARPC5, ARPIN, ARPP19, ARR3, ARRB2, ARRDC1, ARRDC2, ARRDC4, ARSA, ARSB, ARSG, ARSK, ARV1, ARVCF, ASAH1, ASAH2B, ASAP1, ASAP2, ASB1, ASB3, ASCC2, ASCC3, ASF1A, ASF1B, ASGR1 (PMID 37042841)
- ASH1L, ASIC3, ASL, ASMTL, ASNS, ASPH, ASPM, ASPRV1, ASRGL1, ASTE1, ASXL2, ATAD1, ATAD2, ATAD2B, ATAD5, ATE1, ATF2, ATF3, ATF4, ATF6, ATF6B, ATG13, ATG14, ATG16L2, ATG2A, ATG2B, ATG3, ATG4B, ATG4C, ATG4D, ATG7, ATIC, ATL1, ATL3, ATM, ATMIN, ATOSB, ATP10A, ATP10D, ATP11B, ATP11C, ATP13A3, ATP1A1, ATP2A1, ATP2A2, ATP2B4, ATP2C1, ATP2C2, ATP5F1B, ATP5F1C, ATP5F1E, ATP5MC2, ATP5MK, ATP5ME, ATP5MF, ATP5MG, ATP5MJ, ATP5PD, ATP5PF, ATP5PO, DMAC2L, ATP6AP1, ATP6AP1L, ATP6AP2, ATP6V0A1, ATP6V0B, ATP6V0C, ATP6V0D1, ATP6V0E1, ATP6V1A, ATP6V1B2, ATP6V1D, ATP6V1E1, ATP6V1E2, ATP6V1F, ATP6V1G1, ATP6V1H, ATP8A1, ATP8B2, ATP8B3, ATP9A, ATP9B, ATPAF2, ATR, ATRN, ATRX, ATXN7L1, ATXN7L3, ATXN7L3B, AUP1, AURKAIP1, AURKB, AVIL, AVPI1, AZI2, AZU1, B2M, B3GALNT2, B3GAT1, B3GALT9, B3GNT5, B3GNT8, B3GNT9, B4GALT1, B4GALT4, B4GALT5, B4GALT6, B4GAT1, B9D2, BABAM2, BACC1, BACE1, BACE2, BACH1, BACH2, BAD, BAG1, BAG2, BAG5, BAG6, BAHD1, BAIAP2, BAIAP2L1, BAIAP3, BAK1, BANK1, BANP, BAP1, BARD1, BASP1, BATF2, BAX, BAZ1A, BAZ1B, BBC3, BBIP1, BBOF1, BBS10, BBS12, BBS2, BBS7, BBX, BCAP29, BCAP31, BCAS3, BCAS4, BCCIP, BCDIN3D, BCKDHB, BCKDK (PMID 37042841)
- BCL10, BCL11B, BCL2, BCL2A1, BCL2L11, BCL2L12, BCL2L13, BCL2L2, BCL3, BCL6, BCL7A, BCL7B, BCL9, BCL9L, BCOR, BDH2, BDP1, BEAN1, BECN1, BEND2, BEND4, BEND5, BEND7, BEST1, BET1, BET1L, BEX3, BFAR, BFSP1, GPRASP3, BHLHE40, BICD1, BICRA, BID, BIK, BIN1, BIN2, BIN3, BIRC3, BIRC6, BIVM, BLCAP, BLK, BLM, BLMH, BLNK, BLOC1S1, BLOC1S1-RDH5, BLOC1S2, BLOC1S3, BLOC1S5, BLOC1S6, BLVRA, BLVRB, BMI1, BMP6, BMP8B, BMPR1A, BMPR2, BMS1, BNC2, BNIP3L, BNIPL, BOK, BORA, BORCS5, BORCS7, BORCS8, BPGM, BPI, BPNT1, BPTF, BRAT1, BRCA2, BRCC3, BRD1, BRD10, BRD2, BRD3OS, BRD4, BRD7, BRI3, BRICD5, BRIP1, BRIX1, BRK1, BRMS1, BROX, BRWD1, BSG, BST1, BTAF1, BTBD1, BTBD10, BTBD19, BTBD3, BTBD7, BTBD8, BTF3, BTF3L4, BTG1, BTG2, BTLA, BTN2A1, BTN3A2, BTN3A3, BTNL8, BTRC, BUB1, BUB3, BUD31, BYSL, C10orf105, C10orf143, C10orf88, CFAP68, C11orf58, MYG1, RLIG1, FERRY3, NOPCHAP1, SPRING1, C12orf57, MTRFR, C12orf75, C12orf76, C13orf46, C14orf132, C14orf93, PRMT2IP, C15orf40, C16orf54, HAPSTR1, CLMB, C17orf107, C17orf75, MTNAP1, C18orf54, C19orf12, C19orf38, C19orf47, C19orf53, TEKTIP1, C19orf84, C1D, C1GALT1C1, C1orf115, C1orf122, C1orf198, C1orf21 (PMID 37042841)
- C1orf216, C1orf52, C1QTNF12, C1R, C1RL, C20orf96, C21orf91, C22orf39, C2CD2, C2CD2L, C2CD3, C2CD4D, C2CD5, C2orf42, C2orf68, C2orf69, C2orf76, C3orf52, C3orf62, C4orf33, C4orf46, NICOL1, C4orf50, C5, C5AR1, C5AR2, C5orf22, C5orf24, C5orf34, RIMOC1, C5orf63, C6orf120, C6orf136, INTS15, SPMIP4, C8orf33, C8orf58, RBIS, C9orf72, C9orf85, CA13, CA14, CA2, CA5B, CAAP1, CABIN1, CABP5, CACFD1, CACNA1A, CACNA1C, CACNA2D2, CACNA2D4, CACNB4, CACUL1, CAD, CADM1, CADM4, CALB1, CALCOCO1, CALCOCO2, CALD1, CALHM6, CALM1, CALM2, CALU, CAMK1, CAMK1D, CAMK2D, CAMK2G, CAMK4, CAMKK1, CAMKK2, CAMLG, CAMP, CAMSAP1, CAMTA2, CAND1, CANT1, CANX, CAPG, CAPN15, CAPN2, CAPN5, CAPN7, CAPNS1, CAPRIN1, CAPRIN2, CAPS2, CAPZA1, CAPZA2, CAPZB, CARD11, CARD16, CARD19, CARD8, CARD9, CARF, CARHSP1, CARMIL1, CARMIL3, CARNMT1, CARS1, CARS2, CASC3, CASD1, CASK, CASP1, CASP4, CASP5, CASP6, CASP7, CASP8, CASP8AP2, CASP9, CASS4, CAST, CASTOR2, CAT, CATSPER2, CAV2, CAVIN2, CBFA2T2, CBFA2T3, CBFB, CBLB, CBR4, CBX1, CBX4, CBX5, CBX7, CBX8, CC2D1A, CC2D1B, CC2D2B, CCAR1, CCDC102A, ODAD1, CCDC117, CCDC125, CCDC126, CCDC127, YJU2B, CCDC134, CCDC136, CCDC14, CCDC142, CCDC15, CCDC152, DRC12, CCDC157 (PMID 37042841)
- CCDC159, CCDC17, CCDC170, CCDC171, CCDC18, CCDC186, CFAP119, CCDC191, CCDC194, CCDC24, CCDC25, CCDC28A, CCDC28B, CCDC34, CCDC39, CCDC50, MIX23, CCDC59, CCDC6, CCDC66, CCDC69, CCDC7, CCDC71L, CCDC82, CENATAC, CCDC85C, CCDC88A, CCDC88B, CCDC88C, CCDC9, CCDC90B, CCDC91, CCDC92, CCDC93, CFAP184, CCDC97, CCDC9B, CCL28, CCL5, CCM2, CCND3, CCNDBP1, CCNF, CCNG1, CCNG2, CCNI, CCNJL, CCNL1, CCNL2, CCNT2, CCNY, CCP110, CCPG1, CCR1, CCR3, CCR5, CCR7, CCRL2, CCSAP, CCSER2, CCT4, CCT6A, CCZ1, CD109, CD14, CD151, CD160, CD164, CD180, CD19, CD2, CD22, CD226, CD244, CD247, CD248, CD28, CD2AP, CD2BP2, CD300A, CD300LB, CD300LF, CD37, CD38, CD3G, CD4, CD40, CD44, CD46, CD47, CD53, CD55, CD58, CD59, CD63, CD70, CD72, CD74, CD82, CD83, CD84, CD8A, CD93, CD96, CD99, CDA, CDC123, CDC14A, CDC14B, CDC16, CDC23, CDC26, CDC27, CDC34, CDC37, CDC37L1, CDC40, CDC42BPB, CDC42EP1, CDC42EP3, CDC42EP4, CDC42SE1, CDC7, CDCA7L, CDCA8, CDH23, CDH4, CDHR1, CDHR2, CDIPT, CDK11A, CDK11B, CDK12, CDK16, CDK19, CDK5RAP2, CDK5RAP3, CDK6, CDK7, CDK8, CDK9, CDKAL1, CDKL1, CDKN1A, CDKN1B, CDKN2AIP, CDKN2B, CDKN2D, CDPF1, CDS2 (PMID 37042841)
- CDV3, CDYL, CDYL2, CEACAM1, CEACAM19, CEACAM21, CEACAM3, CEACAM4, CEBPB, CEBPD, CEBPE, CEBPG, CEBPZ, CELSR1, CELSR2, CELSR3, CEMIP, CENPC, CENPE, CENPF, CENPH, CENPK, CENPL, CENPU, CEP104, CEP120, CEP126, CEP128, CEP135, CEP152, CEP162, CEP19, CEP192, CEP250, CEP290, CEP295, CEP295NL, CEP350, CEP41, CEP43, CEP44, CEP57, CEP57L1, CEP63, CEP68, CEP70, CEP72, CEP76, CEP78, CEP83, CEP85, CEP85L, CEP89, CEP97, CEPT1, CERCAM, CERK, CERS2, CERS5, CERS6, CES2, CETN3, CETP, CFAP157, CFAP44, CFAP45, CFAP97, CFD, CFDP1, CFH, CFL1, CFLAR, CFP, CGGBP1, CHAMP1, CHCHD10, CHCHD2, CHCHD5, CHD1L, CHD3, CHD4, CHD6, CHD8, CHD9, CHEK1, CHEK2, CHERP, CHFR, CHI3L1, CHI3L2, CHIC1, CHIC2, CHIT1, CHKA, CHM, CHML, CHMP1A, CHMP1B, CHMP2A, CHMP2B, CHMP3, CHMP4B, CHMP5, CHMP7, CHORDC1, CHP1, CHPF2, CHPT1, CHRAC1, CHRNA2, CHRNB1, CHRNE, CHST10, CHST11, CHST12, CHST13, CHST15, CHST2, CHST7, CHSY1, CHTOP, CIAO1, CIAO2A, CIAO2B, CIB1, CIC, CINP, CIP2A, CIRBP, CIRSR, CIT, CITED2, CITED4, CKAP2, CKAP4, CKAP5, CKMT2, CLASP1, CLASP2, CLASRP, CLC, CLCC1, CLCN3, CLCN5, CLCN6, CLDN15, CLDN5, CLDN9, CLEC12A, CLEC12B (PMID 37042841)
- CLEC16A, CLEC17A, CLEC18A, CLEC18B, CLEC1B, CLEC2B, CLEC2D, CLEC4A, CLEC4D, CLEC4E, CLEC5A, CLEC7A, CLEC9A, CLECL1, CLIC1, CLIC3, CLIC4, CLIC5, CLIP2, CLIP4, CLK1, CLK3, CLMP, CLN3, CLN6, CLOCK, CLP1, CLPP, CLPTM1, CLSPN, CLSTN1, CLTA, CLTB, CLTCL1, CLU, IFT38, CLUH, CLYBL, CMAS, CMKLR1, CMPK1, CMTM2, CMTM3, CMTM5, CMTM6, CMTM7, CMTM8, CMTR2, CNBP, CNDP2, CNEP1R1, CNIH2, CNIH3, CNN2, CNNM3, CNNM4, CNOT1, CNOT10, CNOT3, CNOT4, CNOT6, CNOT7, CNOT8, CNPPD1, CNPY3, CNR1, CNST, CNTD1, CNTNAP1, CNTRL, COA7, COASY, COBLL1, COCH, COG2, COG5, COG6, COG8, COL11A2, COL18A1, COL4A3, COL4A4, COL6A3, COL7A1, COL9A2, COL9A3, COLGALT2, COLQ, COMMD2, COMMD5, COMMD6, COMMD9, COP1, COPB1, COPE, COPG1, COPRS, COPS3, COPS4, COPS7A, COPS8, COQ10B, COQ2, COQ3, COQ6, COQ8A, COQ8B, CORO1A, CORO1B, CORO1C, CORO6, CORO7, COTL1, COX10, COX11, COX14, COX18, COX19, COX20, COX4I1, COX5B, COX6A1, COX6B1, COX6C, COX7A2, COX7B, COX7C, COX8A, COXFA4, CPA3, CPAP, CPD, CPEB2, CPED1, CPLANE1, CPLANE2, CPNE1, CPNE2, CPNE3, CPNE5, CPOX, CPPED1, CPQ, CPSF2, CPSF3, CPSF4, CPSF6, CPSF7, CPVL, CR1 (PMID 37042841)
- CR2, CRABP2, CRACR2A, CRACR2B, CRADD, CRAMP1, CRAT, CRBN, CRCP, CREB3, CREB3L2, CREB5, CREBBP, CREBL2, CREBRF, CREBZF, CREG1, CRELD1, CREM, CRIM1, CRISPLD2, CRK, CRLF1, CRLF3, CRNKL1, CROT, CRTAM, CRTC2, CRTC3, CRYBA1, CRYBG1, CRYBG2, CRYBG3, CRYZ, CS, CSAD, CSE1L, CSF1, CSF2RA, CSF2RB, CSF3R, CSGALNACT1, CSK, CSNK1D, CSNK1G1, CSNK1G2, CSNK2A1, CSNK2A2, CSNK2A3, CSNK2B, CSPP1, CSRNP1, CST3, CSTA, CSTB, CSTF2, CSTF2T, CSTF3, CTBP2, CTBS, CTCF, CTDNEP1, CTDP1, CTDSP1, CTDSP2, CTDSPL, CTDSPL2, CTLA4, CTNNAL1, CTNNBIP1, CTPS2, CTR9, CTRC, CTSB, CTSH, CTSK, CTSO, CTSS, CTSZ, CTTN, CUBN, CUEDC1, CUEDC2, CUL1, CUL2, CUL3, CUL4A, CUL5, CUTC, CUX1, CUZD1, CWC15, CWC25, CWC27, CWF19L1, CWF19L2, CX3CR1, CXCL1, CXCL16, CXCL3, CXCL5, CXCL8, CXCR1, CXCR2, CXCR4, CXCR5, CXCR6, CXorf65, CXXC5, CYB561, CYB561A3, CYB561D2, CYB5B, CYB5D2, CYB5R4, CYB5R5, CYBA, CYBC1, CYBRD1, CYC1, CYFIP2, ZFTRAF1, CYP27A1, CYP2R1, CYP2U1, CYP3A5, CYP4F12, CYP4F3, CYP4V2, CYP51A1, CYSLTR1, CYSLTR2, CYSTM1, CYTH1, CYTH2, CYTH4, CYTIP, DAAM1, DAB2, DACH1, DACT1, DAD1, DAG1, DAGLB, DALRD3, DAP, DAP3, DAPK1, DAPK2, DAPK3 (PMID 37042841)
- DARS1, DARS2, DAZAP2, DBI, DBN1, DBNL, DBT, DCAF1, DCAF10, DCAF11, DCAF13, DCAF15, DCAF17, DCAF4L1, DCAF5, DCAF7, DCAKD, DCBLD1, DCHS1, DCK, DCLRE1A, DCLRE1B, DCLRE1C, DCP2, DCST2, DCTD, DCTN1, DCTN2, DCTN3, DCTN5, DCTN6, DCUN1D1, DCUN1D2, DCUN1D3, DCUN1D4, DDA1, DDAH2, DDB1, DDHD1, DDHD2, DDI2, DDIT3, DDIT4, DDX1, DDX10, DDX11, DDX18, DDX20, DDX31, DDX39A, DDX39B, DDX3X, DDX41, DDX42, DDX46, DDX49, DDX5, DDX52, DDX59, DDX6, DDX60, DEAF1, DECR1, DECR2, DEDD, DEDD2, DEF6, DEF8, DEGS1, DEGS2, DEK, DENND11, DENND1A, DENND1B, DENND1C, DENND2C, DENND2D, DENND3, DENND4A, DENND4B, DENND4C, DENND5A, DENND5B, DENR, DEPDC1B, DEPP1, DERA, DERL2, DESI1, DESI2, DEXI, DFFA, DGAT1, DGAT2, DGCR2, DGCR8, DGKE, DGKH, DGKZ, DGLUCY, DGUOK, DHCR24, DHFR, DHFR2, DHPS, DHRS1, DHRS12, DHRS13, DHRS7, DHRS7B, DHRS9, DHRSX, DHTKD1, DHX16, DHX29, DHX32, DHX33, DHX34, DHX35, DHX36, DHX57, DHX8, DHX9, DIABLO, DIAPH1, DIAPH2, DIDO1, DIMT1, DIP2A, DIP2C, SLC49A4, DIS3, DIS3L, DISP1, DIXDC1, DKC1, DLAT, DLG1, DLG3, DLG5, DLGAP4, DLST, DMKN, DMTN, DMWD, DMXL1, DNAAF2, DNAAF5, DNAAF9, DNAH1 (PMID 37042841)
- DNAH10, DNAH17, DNAH6, DNAJA1, DNAJA2, DNAJA3, DNAJB1, DNAJB12, DNAJB13, DNAJB14, DNAJB4, DNAJB5, DNAJB6, DNAJB9, DNAJC10, DNAJC11, DNAJC13, DNAJC14, DNAJC15, DNAJC16, DNAJC18, DNAJC21, DNAJC24, DNAJC25, DNAJC27, DNAJC4, DNAJC5, DNAJC6, DNAJC9, DNAL1, DNAL4, DNASE1, DNASE1L1, DNHD1, DNM1, DNM1L, DNM2, DNM3, DNMT1, DNMT3B, DNTTIP1, DOCK10, DOCK3, DOCK4, DOCK5, DOCK6, DOCK7, DOCK9, DOK1, DOK3, DOK4, DOK6, DOK7, DOP1A, DOP1B, DORIP1, DOT1L, DPEP2, DPEP3, DPF2, DPF3, DPH6, DPM1, DPM3, DPP4, DPP8, DPY19L1, DPY19L4, DPY30, DRAP1, DRAXIN, DRC4, DRC9, DRICH1, DROSHA, DSC1, DSC2, DSCC1, DSEL, DST, DSTN, DTD2, DTHD1, DTL, DTWD1, DTWD2, DTX1, DTX2, DTX4, DUS1L, DUS2, DUSP1, DUSP11, DUSP2, DUSP23, DUSP6, DVL1, DVL3, DXO, DYM, DYNC1H1, DYNC1I2, DYNC1LI1, DYNC2H1, DYNC2LI1, DYNLL2, DYNLT1, DYNLT3, DYRK1B, DYRK2, DYRK4, DYSF, DZIP3, E2F1, E2F3, E2F4, E2F5, E2F6, E4F1, EAPP, EARS2, EBAG9, EBPL, ECE1, ECHDC1, ECHDC3, ECI1, ECI2, ECPAS, EDARADD, EDC3, EDDM13, EDEM2, EDRF1, EEA1, EEF1AKMT3, EEF1B2, EEF1D, EEF2KMT, EEPD1, EFCAB12, EFCAB13, EFCAB14, EFCAB7, EFCAB8, EFEMP2, EFHC2, EFHD2, EFL1, EFNA4 (PMID 37042841)
- EFNB1, EFR3A, EGF, EGFL7, EGLN1, EGLN2, EGLN3, EGR1, EGR2, EGR3, EHBP1, EHBP1L1, EHD1, EHD3, EHHADH, EHMT2, EID1, EIF1, EIF1AX, EIF1B, EIF2AK1, EIF2AK3, EIF2AK4, EIF2B1, EIF2B2, EIF2D, EIF2S1, EIF2S3, EIF2S3B, EIF3A, EIF3D, EIF3E, EIF3H, EIF3J, EIF3K, EIF4A1, EIF4A3, EIF4E, EIF4E2, EIF4E3, EIF4EBP1, EIF4EBP2, EIF4EBP3, EIF4G1, EIF4G2, EIF4G3, EIF4H, EIF5, EIF5A, EIF5A2, EIF5B, EIF6, ELAC1, ELAC2, ELANE, ELAPOR1, ELAPOR2, ELAVL1, ELF2, ELF3, ELF4, ELK1, ELK3, ELK4, ELL, ELL2, ELMO1, ELMO2, ELMO3, ELOA, ELOB, ELOC, ELOVL1, ELOVL5, ELOVL6, ELOVL7, ELP1, ELP2, ELP3, EMB, EMC1, EMC4, EMC6, EMC7, EMC8, EMD, EME2, EML3, EML5, EML6, EMP3, ENC1, ENDOD1, ENDOV, ENKD1, ENKUR, ENOPH1, ENOSF1, ENOX2, ENPP3, ENPP4, ENPP5, ENSA, ENTPD1, ENTPD5, ENY2, EOGT, EOLA1, EOMES, EP400, EPAS1, EPB41L2, EPB41L4A, EPDR1, EPG5, EPHA1, EPHA4, EPHB1, EPHB4, EPHB6, EPM2A, EPM2AIP1, EPN1, EPN2, EPOP, EPOR, EPRS1, EPS15, EPS15L1, ERAP1, ERAP2, ERBB2, ERC1, ERCC1, ERCC4, ERCC5, ERCC6, ERCC6L2, ERCC8, ERF, ERGIC1, ERGIC3, ERH, ERI2, ERMARD, ERMP1, ERN1, ERO1A, ERO1B, ERP27 (PMID 37042841)
- ERP44, ESAM, ESCO1, ESF1, ESR1, ESRRA, ESS2, ESYT1, ESYT2, ETAA1, ETF1, ETFA, ETFB, ETNK1, ETS1, ETS2, ETV6, ETV7, EVA1B, EVC, EVC2, EVI2A, EVI2B, EVI5, EVL, EWSR1, EXD2, EXO5, EXOC2, EXOC3, EXOC4, EXOC5, EXOC6, EXOC6B, EXOG, EXOSC10, EXOSC3, EXOSC4, EXOSC8, EXOSC9, EXPH5, EXT2, EXTL2, EXTL3, EZH1, EZH2, F11R, F12, F13A1, F2R, F2RL1, F2RL3, F8A1, FAAH, FAAH2, FAAP24, FADS1, FADS2, FADS3, FAH, FAHD1, FAIM, EEIG2, FAM110B, FAM110C, FAM111A, FAM111B, FAM114A1, FAM114A2, FAM117A, FAM120A, FAM120AOS, FAM120B, FAM120C, PABIR2, HYCC1, NIBAN1, FAM131A, FAM131B, FAM133B, FAM135A, FAM13B, FAM149B1, FAM151B, FAM161A, FAM167A, FAM168B, FAM169A, FAM171A1, ARB2A, FAM174A, FAM174B, FAM177A1, FAM184A, FAM184B, FAM185A, PSME3IP1, FAM193B, FAM199X, ZBED8L, ZBED11, TASOR, TASOR2, FAM209A, FAM209B, FAM20B, MIMS1, FAM217B, FAM219A, FAM219B, FAM221A, FAM222B, FAM227B, FAM228B, FAM229A, FAM234A, FAM234B, FAM32A, FAM3C, DENND10, CYRIA, CYRIB, FAM50A, FAM53C, DIPK1A, DIPK1B, FAM76A, FAM78A, SACK1G, SACK1H, LRATD2, FAM89B, FAM8A1, CIBAR1, FAM95C, TSLIG3A, TSLIG3B, TSLIG3C, FAN1, FANCA, FANCB, FANCC, FANCF, FANCI, FANCL, FANCM, FAR2, FARP1, FARP2, FARSB (PMID 37042841)
- FAS, FASLG, FASN, FASTKD1, FASTKD2, FASTKD3, FAU, FAXDC2, FBLN2, FBP1, FBRS, FBRSL1, FBXL12, FBXL13, FBXL14, FBXL17, FBXL19, FBXL20, FBXL4, FBXL5, FBXL6, FBXO21, FBXO22, FBXO25, FBXO30, FBXO31, FBXO32, FBXO33, FBXO34, FBXO4, FBXO41, FBXO42, FBXO45, FBXO48, FBXO5, FCAR, FCER1A, FCER1G, FCGBP, FCGR1A, FCGR1BP, FCGR2A, FCGR2B, FCGR3B, FCGRT, FCHO1, FCHO2, FCHSD1, FCMR, FCN1, FCRL1, FCRL2, FCRL3, FCRL5, FCRL6, FCRLB, FDFT1, FDXACB1, FEM1B, FEN1, FER, FES, FEZ1, FFAR2, FGD1, FGD3, FGFR1OP2, FGGY, FGR, FHAD1, FHDC1, FHIP2A, FHL1, FHL2, FHL3, FHOD1, FICD, FIGNL1, FIRRM, FIS1, FITM2, FKBP11, FKBP1A, FKBP1C, FKBP3, FKBP8, FKBPL, FKRP, FKTN, FLACC1, FLCN, FLII, FLNA, FLNB, FLOT1, FLOT2, FLT1, FLVCR1, FMN1, FMNL1, FMNL3, FMO4, FMO5, FNBP1L, FNBP4, FNDC3B, FNIP1, FNIP2, FOCAD, FOLR2, FOLR3, CEP20, FOS, FOSB, FOSL2, FOXD2, FOXK2, FOXN2, FOXN3, FOXO3, FOXO4, FOXRED1, FOXRED2, FPGT, FPR1, FPR2, FRA10AC1, FRAT1, FRAT2, FRG1, FRMD3, FRMD4B, FRMD8, FRMPD3, FRY, FRYL, FSCN1, FSCN2, FSCN3, FSD1L, FSTL1, FTH1, FTL, FTO, FTSJ3, FUBP1, FUBP3, FURIN, FUS, FUT7 (PMID 37042841)
- FUT8, FUZ, FXN, FXR2, FYCO1, FYN, FYTTD1, FZD3, FZD6, FZR1, G0S2, G3BP1, G3BP2, G6PD, GAA, GAB1, GAB2, GABARAP, GABARAPL1, GABARAPL2, GABPA, GABPB2, GADD45B, GADD45G, GAK, GAL3ST4, GALE, GALK1, GALK2, GALNS, GALNT10, GALNT12, GALNT14, GALNT4, GALNT6, GALNT8, GALT, GAN, GANC, GAPDH, GAPT, GAREM2, GARS1, GART, GAS2L1, GATA2, GATA3, GATAD1, GATAD2A, GATAD2B, GATC, GATD3, GATM, GBA1, GBA2, GBE1, GBGT1, GBP2, GBP3, GBP4, GCA, GCC2, GCFC2, GCLC, GCLM, GCM1, GCN1, GCNT1, GCNT4, GCNT7, GCSAM, GDAP2, GDE1, GDF11, GDF7, GDI1, GDPD1, GDPD3, GDPGP1, GEMIN4, GEMIN5, GEMIN6, GEN1, GET3, GET4, GFI1, GFI1B, GFM1, GFM2, GFOD1, GFOD2, GFPT1, GGA1, GGA3, GGACT, GGNBP2, GGT1, GHITM, GHRL, GIGYF1, GIGYF2, GIMAP1, GIMAP5, GIMAP6, GIMAP7, GIMAP8, GIN1, GINM1, GINS3, GIPC3, GK, GK5, GKAP1, GLA, GLB1, GLB1L, GLB1L2, GLB1L3, GLCE, GLG1, GLI1, GLIPR1, GLIPR2, GLIS2, GLMP, GLO1, GLRX, GLRX5, GLS, GLT1D1, GLTP, GLUD1, GLUL, GLYR1, GMEB1, GMEB2, GMFG, GMIP, GMPR, GMPR2, GMPS, GNA12, GNA15, GNAI2, GNAI3, GNAL, GNAO1, GNAQ, GNAZ, GNB1 (PMID 37042841)
- GNB2, GNB5, GNE, GNG11, GNG2, GNG5, GNG7, GNGT2, GNMT, GNPAT, GNPDA1, GNPDA2, GNPNAT1, GNPTAB, GNPTG, GOLGA2, GOLGA3, GOLGA4, GOLGA7, GOLGA8N, GOLGA8O, GOLGA8Q, GOLGA8R, GOLGB1, GOLM1, GOLT1B, GON4L, GOPC, GORAB, GORASP1, GOSR1, GOSR2, GOT1, GOT2, GP1BA, GP5, GP6, GP9, GPALPP1, GPAM, GPANK1, GPAT3, GPAT4, GPATCH11, GPATCH2, GPATCH2L, GPATCH3, GPATCH4, GPATCH8, GPC1, GPC2, GPCPD1, GPD1L, GPD2, GPHN, GPKOW, GPLD1, GPM6B, GPR108, GPR132, GPR135, GPR137, GPR137B, GPR15, GPR155, GPR157, GPR160, GPR162, GPR171, GPR174, GPR18, GPR180, GPR25, GPR27, GPR55, GPR68, GPRASP1, GPRIN3, GPS1, GPS2, GPSM3, GPT, GPX2, GPX3, GRAMD1A, GRAMD1C, GRAMD2B, GRAP2, TAMALIN, GRB10, GRB2, GREB1L, GRHL1, GRHPR, GRIK1, GRIN3B, GRINA, GRIPAP1, GRK2, GRK4, GRK5, GRK6, GRN, GRPEL2, GRSF1, GSAP, GSDMD, GSE1, GSK3A, GSN, GSPT1, GSPT2, GSTCD, GSTK1, GSTO2, GTF2A1, GTF2B, GTF2E1, GTF2F1, GTF2F2, GTF2H1, GTF2H3, GTF2I, GTF2IRD2B, GTF3C3, GTF3C4, GTF3C5, GTPBP1, GTPBP10, GTPBP4, GTPBP8, GUCD1, GUCY1A1, GUCY1B1, GUF1, GUK1, GUSB, GVQW3, GXYLT1, GZMA, H1-0, H2AZ2, H2BC4, H3-3A, H3-3B, HAAO, HACD2, HACD3, HACE1, HADH (PMID 37042841)
- HADHA, HADHB, HAGH, HAL, HARS2, HAT1, HAUS2, HAUS3, HAUS4, HAUS6, HAVCR2, HAX1, HBA1, HBA2, HBB, HBEGF, HBP1, HBS1L, HCAR2, HCAR3, HCFC1, HCFC2, HCK, HCLS1, HDAC10, HDAC3, HDAC5, HDAC7, HDC, HDGF, HDGFL2, HDHD2, HDLBP, HEATR1, HEATR3, HEATR4, HEATR5A, HEATR5B, HEATR6, HEBP1, HEBP2, HECA, HECTD1, HECTD2, HECTD4, HECW2, HEG1, HELQ, HELZ, HEMGN, HEMK1, HEMK2, HERC1, HERC2, HERC6, HERPUD1, HERPUD2, HES4, HEXB, HEXIM1, HGD, HGS, HIBCH, HIF1A, HIGD2A, HINT1, HINT3, HIP1, HIPK2, HIRA, H2AC20, H2BC18, HIVEP2, HIVEP3, HK1, HK2, HK3, HLA-A, HLA-B, HLA-C, HLA-DMA, HLA-DOA, HLA-DQB1, HLA-DRA, HLA-DRB1, HLA-DRB5, HLA-E, HLA-F, HLCS, HLTF, HLX, HM13, HMBOX1, HMG20A, HMG20B, HMGB2, HMGB3, HMGCS1, HMOX1, HMOX2, HNRNPA0, HNRNPC, HNRNPD, HNRNPH2, HNRNPH3, HNRNPK, HNRNPL, HNRNPR, HNRNPUL1, HOMER1, HOMER2, HOMER3, HOMEZ, HOOK1, HOOK3, HOPX, HOXB3, HOXB4, HOXC4, HPCAL1, HPCAL4, HPF1, HPGD, HPS1, HPS3, HPS4, HPS5, HPSE, HRH2, HRH4, HRK, HS1BP3, HS2ST1, HS3ST1, HS3ST3B1, HSBP1, HSBP1L1, HSD11B1L, HSD17B11, HSD17B7, HSD3B7, HSDL1, HSDL2, HSF1, HSF4, HSH2D, HSPA13, HSPA14, HSPA1A, HSPA4 (PMID 37042841)
- HSPA5, HSPA6, HSPBAP1, HSPD1, HSPH1, HTATIP2, HTATSF1, HTRA2, HTT, HUS1, HUWE1, HVCN1, HYAL2, HYAL3, HYOU1, IARS1, IARS2, IBTK, ICA1, ICA1L, ICAM1, ICAM3, ICE1, ICE2, CILK1, ICMT, IDE, IDH3A, IDH3B, IDH3G, IDI1, IDNK, IDS, IER2, IER3, IER5, IER5L, IFFO1, IFFO2, IFI30, IFI35, IFI6, IFIT1, IFIT2, IFIT3, IFITM1, IFITM2, IFITM3, IFNAR1, IFNAR2, IFNG, IFNGR1, IFNGR2, IFNLR1, IFRD1, IFT20, IFT80, IGBP1, IGF1R, IGF2BP2, IGF2BP3, IGFBP4, IGFLR1, IGHMBP2, IGIP, IGSF6, IGSF9B, IK, IKBIP, IKBKE, IKZF1, IKZF2, IKZF3, IKZF4, IL10RA, IL10RB, IL12RB2, IL13RA1, IL15RA, IL17RA, IL18, IL1B, IL1R1, IL1R2, IL1RAP, IL1RN, IL21R, IL23A, IL27, IL27RA, IL2RB, IL2RG, IL3RA, IL4R, IL5RA, IL6R, IL6ST, IL7, IL7R, ILF3, IMMT, IMPA2, IMPACT, BPNT2, IMPDH1, IMPDH2, INAFM1, INAFM2, INCA1, INCENP, INF2, ING1, ING2, ING3, ING4, INIP, INKA1, INKA2, INO80, INO80C, INO80D, INPP4A, INPP4B, INPP5A, INPP5D, INPP5F, INPP5K, INPPL1, INSIG1, INSL3, INTS10, INTS11, INTS13, INTS14, INTS2, INTS6L, INTS7, INVS, IP6K1, IP6K2, IPCEF1, IPMK, IPO11, IPO13, IPO5, IPO7, IPO8, IPO9, KLHL27, IPPK (PMID 37042841)
- IQCB1, IQCE, IQCN, IQGAP2, IQSEC1, IQSEC2, IRAK1, IRAK1BP1, IRAK2, IREB2, IRF1, IRF2, IRF2BPL, IRF3, IRF7, IRF8, IRF9, IRGQ, IRS1, IRS2, ISCU, ISG15, ISG20, ISG20L2, ISL2, IST1, ISY1, ISYNA1, ITFG1, ITGA2, ITGA2B, ITGA3, ITGA4, ITGA5, ITGA6, ITGAD, ITGAE, ITGAL, ITGAM, ITGAV, ITGAX, ITGB1, ITGB1BP1, ITGB2, ITGB3, ITGB3BP, ITGB4, ITGB5, ITGB7, ITIH4, ITK, ITM2B, ITPK1, ITPKC, ITPR1, ITPR2, ITPR3, ITPRIP, ITPRIPL1, IVD, IVNS1ABP, IZUMO4, JADE2, JAG1, JAK3, JAKMIP2, JAM3, JAML, JARID2, JDP2, JHY, JKAMP, JMJD6, JMY, JPT1, JPT2, JRK, JRKL, JSRP1, JTB, JUN, JUNB, JUND, KALRN, KANK1, KANSL1, KANSL2, KANSL3, KANTR, KAT14, KAT5, KAT6B, KAT7, KAT8, KATNAL1, KATNAL2, KATNB1, KATNBL1, KATNIP, KAZN, KBTBD11, KBTBD2, KBTBD4, KBTBD6, KBTBD8, KCMF1, KCNA2, KCNA3, KCNAB1, KCNAB2, KCNC4, KCND1, KCNE1, KCNH2, KCNH3, KCNIP2, KCNIP4, KCNJ15, KCNJ2, KCNK7, KCNMB4, KCNQ1, KCNQ5, KCTD1, KCTD10, KCTD11, KCTD13, KCTD15, KCTD18, KCTD2, KCTD20, KCTD5, KCTD7, KCTD9, POGLUT3, KDELR3, KDM1A, KDM2B, KDM4B, KDM4C, KDM5A, KDM5B, KDM5C, KDM6B, KDSR, KIAA0040, BLTP2, KIAA0319, KIAA0319L, KIAA0513 (PMID 37042841)
- KIAA0586, KIAA0825, BLTP1, KIAA1143, KIAA1191, CRACDL, CFAP92, KIAA1328, KIAA1586, KIAA1671, KIAA2013, KICS2, KIDINS220, KIF13A, KIF13B, KIF15, KIF16B, KIF18A, KIFBP, KIF1C, KIF20B, KIF21A, KIF26B, KIF27, KIF2A, KIF3A, KIF3B, KIF3C, KIF5C, KIF9, KIFAP3, KIFC3, KIN, KIR2DL3, KIR3DL1, KIR3DL2, KISS1R, KIT, KIZ, KLC1, KLC4, KLF12, KLF13, KLF16, KLF2, KLF3, KLF4, KLF5, KLF7, KLF8, KLF9, KLHDC1, KLHDC10, KLHDC2, KLHDC4, KLHDC7B, KLHDC8B, KLHL11, KLHL14, KLHL17, KLHL2, KLHL20, KLHL21, KLHL25, KLHL28, KLHL3, KLHL42, KLHL6, KLHL7, KLHL9, KLLN, KLRC1, KLRC2, KLRC3, KLRC4, KLRC4-KLRK1, KLRD1, KLRF1, KLRG1, KLRK1, KMO, KMT2A, KMT2B, KMT2C, KMT5A, KMT5C, KNL1, KNOP1, KNSTRN, KNTC1, KPNA3, KPNA4, KPNA5, KPNA6, KPNB1, KPTN, KRI1, KRIT1, KRR1, KRT10, KRT23, KRT73, KRTCAP3, KSR1, KTN1, KXD1, KY, KYAT3, KYNU, L2HGDH, L3HYPDH, L3MBTL1, L3MBTL3, L3MBTL4, LACC1, LACTB, LAG3, LAIR1, LAIR2, LAMA2, LAMA5, LAMC1, LAMP1, LAMP2, LAMP5, LAMTOR2, LAMTOR3, LAMTOR4, LAMTOR5, LANCL1, LANCL3, LAPTM4A, LAPTM4B, LAPTM5, LARP1, LARP4, LARS1, LARS2, LAS1L, LASP1, LAT2, LATS1, LAX1, LBH, LBX2, LCAT, LCLAT1, LCMT2, LCOR, LCORL (PMID 37042841)
- LCP1, LCP2, LDAH, LDB1, LDHA, LDHD, LDLR, LDLRAD4, LDLRAP1, LEF1, LEMD2, LENG1, LEO1, LEPR, LEPROT, LEPROTL1, LETM2, CIMAP2, LGALS2, LGALS3, LGALS8, LGALS9, LGALS9C, LGR4, LGR6, LHPP, LHX4, LIG4, LILRA1, LILRA2, LILRA5, LILRA6, LILRB1, LILRB2, LILRB3, LIM2, LIMA1, LIMD1, LIMD2, LIMK2, LIMS1, LIN37, LIN52, LIN7A, LIN9, LINGO3, LINS1, LIPA, LIPH, LITAF, LMAN1, LMAN2, LMBR1, LMBR1L, LMBRD1, LMBRD2, LMF2, LMLN, LMNA, LMNB1, LMNB2, LMO2, LMO7, LMTK2, LNPEP, LNPK, LNX1, LNX2, LONP2, LONRF1, LONRF3, LPAR1, LPAR2, LPAR5, LPAR6, LPCAT2, LPCAT4, LPGAT1, LPIN1, LPIN2, LPP, LRBA, LRCH1, LRCH3, LRCH4, LRFN1, LRG1, LRIG2, LRMDA, IRAG2, LRP10, LRP12, LRP3, LRP5L, LRP8, LRPAP1, LRPPRC, LRRC1, LRRC25, LRRC27, FBXL9P, LRRC37A, LRRC37A2, LRRC4, LRRC40, LRRC46, LRRC57, LRRC58, LRRC59, DNAAF11, LRRC69, LRRC75A, LRRC75B, LRRC8A, LRRC8B, LRRC8C, LRRC8D, LRRCC1, LRRFIP2, LRRK2, LRRN3, LRSAM1, LRWD1, LSG1, LSM10, LSM11, LSM14B, LSM3, LSMEM1, LSP1, LSS, LST1, LTA4H, LTAP1, LTB, LTB4R, LTB4R2, LTBP1, LTBR, LTC4S, LTF, LTN1, LUC7L2, LUC7L3, LUZP1, LXN, LY6G5B, LY6G6E, LY6G6F, LY86 (PMID 37042841)
- LY9, LY96, LYL1, LYN, LYPLA2, LYPLAL1, LYRM1, LYRM2, LYRM7, LYSMD2, LYZ, LZIC, LZTS2, M1AP, M6PR, MACF1, MACROD2, MACROH2A1, MAD2L2, MADCAM1, MADD, MAEA, MAF1, MAFB, MAFF, MAFK, MAGEE1, MAGOH, MAGOHB, MAGT1, MAK, MAK16, MALSU1, MALT1, MAML1, MAN1A2, MAN1B1, MAN2A1, MAN2B1, MAN2C1, MANBA, MANBAL, MANEA, MANSC1, MAP10, MAP1A, MAP1LC3A, MAP1LC3B, MAP1LC3B2, MAP1S, MAP2K1, MAP2K2, MAP2K3, MAP2K4, MAP2K5, MAP2K7, MAP3K11, MAP3K13, MAP3K3, MAP3K4, MAP3K6, MAP3K7, MAP3K7CL, MAP3K8, MAP3K9, MAP4, MAP4K2, MAP4K3, MAP4K4, MAP4K5, MAP7, MAP7D1, MAP7D3, MAP9, MAPDA, MAPK1, MAPK13, MAPK14, MAPK1IP1L, MAPK3, MAPK6, MAPK7, MAPK8IP2, MAPK8IP3, MAPKAPK2, MAPKAPK3, MAPKBP1, MAPRE1, MAPRE2, MAPRE3, MARCHF2, MARCHF5, MARCHF7, MARCHF8, MARCKS, MARCKSL1, MARK2, MARK3, MARK4, MARS1, MARS2, MAST3, MAST4, MATK, MAU2, MAZ, MB21D2, MBD2, MBD4, MBD5, MBD6, MBIP, MBLAC2, MBNL1, MBNL2, MBNL3, MBOAT2, MBOAT7, MBTD1, MBTPS1, MBTPS2, MCAM, MCAT, MCC, MCCC2, MCEMP1, MCF2, MCF2L, MCFD2, MCL1, MCM2, MCM3, MCM3AP, MCM4, MCM5, MCM6, MCM8, MCOLN1, MCOLN2, MCPH1, MCRIP1, MCRS1, MCU, MCUR1, MDC1, MDFIC, SAXO6, MDM2, MDM4, MDN1 (PMID 37042841)
- MED1, MED11, MED12L, MED13, MED14, MED15, MED16, MED19, MED20, MED22, MED23, MED24, MED25, MED26, MED30, MED31, MED4, MED8, MEF2B, MEF2D, MEFV, MEGF6, MEGF8, MEGF9, MEIS1, MEPCE, MESD, MEST, METAP1, METAP1D, METAP2, METRNL, METTL13, METTL14, METTL15, METTL16, METTL18, METTL22, METTL25, METTL25B, METTL2A, METTL2B, METTL8, METTL9, MEX3C, MFAP3, MFAP3L, MFHAS1, MFN2, MFNG, MFSD1, MFSD11, MFSD12, MFSD2B, MFSD6, MFSD6L, MFSD8, MGA, MGAM, MGAT1, MGAT2, MGAT4A, MGAT5, MGLL, MGRN1, MGST1, MGST2, MIA2, MIB1, MICA, MICAL1, MICAL3, MICALL2, MICB, MICU1, MID1IP1, MID2, MIDN, MIEF1, MIEN1, MIER3, MIGA1, MIIP, MINDY1, MINDY2, MICOS10, MINPP1, MIOS, MIPEP, MIS12, MIS18A, MITF, MKI67, MKLN1, MKNK1, MKNK2, MKRN1, MLC1, MLEC, MLF2, MLH1, MLH3, MLKL, MLLT1, MLLT3, MLLT6, MLX, MLYCD, MMAA, MMADHC, MMD, MME, MMP14, MMP24OS, MMP25, MMP9, MMRN1, MMS22L, MNDA, MNT, MOB1B, MOB2, MOB3A, MOB4, MOCS2, MOGS, MOK, MON2, MORC2, MORC4, MORF4L1, MORF4L2, MORN3, MOSMO, MOSPD2, MOSPD3, MPC1, MPC2, MPHOSPH10, MPHOSPH8, MPHOSPH9, MPI, MPIG6B, MPL, MPO, PALS2, MPPE1, MPRIP, MPST, MPZ (PMID 37042841)

Compound: triphenyl phosphate (MeSH C005445)
